EF-hand domain containing proteins
Class: protein

Members:
nucleobindin 1: NUCB1 (nucleobindin 1)
RAS guanyl releasing protein 1: RASGRP1 (RAS guanyl releasing protein 1)
S100 calcium binding protein A11: S100A11 (S100 calcium binding protein A11)